# ethyl-(S)-3-hydroxyhexanoate:NADP+ 3-oxidoreductase
KEGG reaction R04106

[Equation]
Ethyl (S)-3-hydroxyhexanoate + NADP+ <=> Ethyl 3-oxohexanoate + NADPH + H+

[Compounds]
* NADPH (C00005, C21H30N7O17P3)
* NADP+ (C00006, C21H29N7O17P3)
* H+ (C00080, H)
* Ethyl 3-oxohexanoate (C02975, C8H14O3)
* Ethyl (S)-3-hydroxyhexanoate (C03865, C8H16O3)

[Substrate-product pairs]
* NADPH / NADP+ (RC00001)
* Ethyl 3-oxohexanoate / Ethyl (S)-3-hydroxyhexanoate (RC00029)

[Enzymes]
* 1.2.1.57 butanal dehydrogenase (EC 1.1.1.280)

[Cross-references]
* RHEA: 18272
